Schema of PGE2-induced apoptosis in lung fibroblasts
Prostaglandin E2 induces fibroblast apoptosis by modulating multiple survival pathways. Steven K. Huang, et al. FASEB J. 2009 Dec;23(12):4317-4326. PMC2812040, Figure 9

Schema of PGE2-induced apoptosis in lung fibroblasts. PGE2, synthesized by the cyclooxygenase (COX) pathway, induces apoptosis by increasing PTEN activity and decreasing Akt activity. PGE2 also decreases survivin and increases Fas expression in lung fibroblasts. PGE2-induced apoptosis is mediated by ligation of the EP2 and EP4 receptors; relative contributions of EP2 and EP4 signaling to the 3 apoptosis pathways remain to be determined.

Possible Homo sapiens genes, matched automatically to the figure's text: PIK3CA, PIK3R6, COX5B, COX6A2, PIK3R5, PIK3R4, COX6B1, PTEN, COX6A1, CASP9, FAS, CASP2, COX7A1, COX8C, CASP1, COX5A, COX6B2, COX4I1, COX15, COX4I2, CASP12, CASP14, COX11, CASP3, PIK3R3, CASP10, CASP4, CASP8, COX8A, COX10, COX7B, PIK3CB, COX7B2, COX17, CASP7, PIK3CD, COX7A2, CASP5, PIK3CG, CASP6
